Text mining of the figure suggests these Homo sapiens genes: GPI, GYPE, EEF1A2

Caption: Direct and indirect basal ganglia pathways. The cerebral cortex sends input to the striatum. Dopaminergic projections from the SNc (violet connectors) target striatal neurons expressing D1 or D2 receptors. Direct pathway (orange connectors): D1 neurons send direct inhibitory projections to the SNr/GPi. Indirect pathway (blue connectors): D2 neurons connect indirectly to the GPi/SNr through the GPe and STN. The SNr inhibits the SC. In Parkinson’s disease, dopaminergic depletion leads to reduced inhibitory direct pathway output (thin lines) and increased excitatory indirect pathway output (thick lines) onto the GPi/SNr and, consequently, increased SNr inhibition onto the SC as net effect. SNc, substantia nigra pars compacta; GPe, external globus pallidus; STN, subthalamic nucleus; GPi, internal globus pallidus; SNr, substantia nigra pars reticulata; SC, superior colliculus.
Paper: Eye Movements in Parkinson’s Disease and Inherited Parkinsonian Syndromes. Elena Pretegiani, et al. Front Neurol. 2017;8:592. PMC5684125, F1
Pathway figure: Direct and indirect basal ganglia pathways
